Possible Homo sapiens genes, matched automatically to the figure's text: E2F4, MYC, MCM2, MCM3, TFDP2, E2F1, EFS, CDC45, TP53, SPN, ATM, WEE2, BUB1, YWHAB, YWHAH, YWHAE, FZR1, ANAPC10, ANAPC2, ANAPC7, CDC37, CDC23, CDC20, ANAPC13, CDC27, ANAPC11
Possible Mus musculus genes, matched automatically to the figure's text: Org2, E2f4, Myc, Mcm2, Mcm3, Tfdp2, E2f1, Efs, Cdc45, Spn, Atm, Wee2, Bub1, Ywhab, Ywhah, Ywhae, Coc, Prid1, Fzr1, Anapc10, Anapc2, Anapc7, Cdc37, Cdc23, Cdc20, Anapc13, Cdc27, Anapc11

Caption: The human cell cycle pathway (WP179). The labels are colored according to the direction of the change in expression. Genes with a higher expression of TP53mut in comparison to HPV+ VSCCs are colored red. A thicker black border marks significantly (FDR ≤ 0.1) differentially expressed genes.
Paper: Transcriptome Analysis in Vulvar Squamous Cell Cancer. Katharina Prieske, et al. Cancers (Basel). 2021 Dec;13(24):6372. PMC8699756, F3
Pathway figure: Transcriptome Analysis in Vulvar Squamous Cell Cancer
